# hsa-miR-5588-5p

Organism: Homo sapiens
Source: miRTarBase
Content: experimentally tested microRNA to target interactions; genes are those of the organism named

Weak evidence from HITS-CLIP, PMID 19536157 (4):
BRMS1, CACNA2D1, CDC27, TRMT5

Weak evidence from HITS-CLIP, PMID 23313552 (1):
- SLC6A8 (solute carrier family 6 member 8)

Weak evidence from HITS-CLIP, PMID 23824327 (7):
PDE3A RASSF6 ZKSCAN2 DPF2 KCNJ11 PLEKHA2 ZNF747

Weak evidence from HITS-CLIP, PMID 27418678 (2):
MAPKAPK2, OCIAD2

Weak evidence from PAR-CLIP, PMID 20371350 (6):
- AASDHPPT (aminoadipate-semialdehyde dehydrogenase-phosphopantetheinyl transferase)
- CKAP2L (cytoskeleton associated protein 2L)
- E2F3 (E2F transcription factor 3)
- ITGB1 (integrin subunit beta 1)
- PCNA (proliferating cell nuclear antigen)
- ZBTB18 (zinc finger and BTB domain containing 18)

Weak evidence from PAR-CLIP, PMID 21572407 (4):
- PNISR (PNN interacting serine and arginine rich protein)
- PABPC1 (poly(A) binding protein cytoplasmic 1)
- ZBTB41 (zinc finger and BTB domain containing 41)
- TMEM101 (transmembrane protein 101)

Weak evidence from PAR-CLIP, PMID 22012620 (3):
- GMDS (GDP-mannose 4,6-dehydratase)
- PAFAH1B2 (platelet activating factor acetylhydrolase 1b catalytic subunit 2)
- TNPO1 (transportin 1)

Weak evidence from PAR-CLIP, PMID 22100165 (1):
- ZNRF2 (zinc and ring finger 2)

Weak evidence from PAR-CLIP, PMID 22291592 (1):
PTCHD4

Weak evidence from PAR-CLIP, PMID 23446348 (9):
- AMD1 (adenosylmethionine decarboxylase 1)
- FAM182B (family with sequence similarity 182 member B)
- GOLGA7 (golgin A7)
- KLHL15 (kelch like family member 15)
- MRGBP (MRG domain binding protein)
- SLC39A10 (solute carrier family 39 member 10)
- SOX4 (SRY-box transcription factor 4)
- UBL4A (ubiquitin like 4A)
- WASL (WASP like actin nucleation promoting factor)

Weak evidence from PAR-CLIP, PMID 23592263 (2):
- RER1 (retention in endoplasmic reticulum sorting receptor 1)
- TM9SF3 (transmembrane 9 superfamily member 3)

Weak evidence from PAR-CLIP, PMID 24398324 (2):
EBAG9, NAPEPLD

Weak evidence from PAR-CLIP, PMID 26701625 (5):
ABL1, CFL1, GINS3, SHOX2, TRPV2

Weak evidence from PAR-CLIP, PMID 27292025 (4):
MPHOSPH9, RDH11, RPL41, VSTM4
